Energy Intake and Exercise as Determinants of Brain Health and Vulnerability to Injury and Disease
Energy Intake and Exercise as Determinants of Brain Health and Vulnerability to Injury and Disease. Mark P. Mattson. Cell Metab. ;16(6):706-722. PMC3518570, F2

An excitatory synapse is comprised of a presynaptic axon terminal with vesicles containing the neurotransmitter glutamate (red) that is released into the synapse in response to Ca2+ influx resulting from Na+ influx-mediated depolarization of the neuron. Glutamate binds to ionotropic α-amino-3-hydroxy-5-methylisoxazole-4-propionate receptors (AMPAR) and N-methyl-D-aspartate receptors (NMDAR) located at the membrane surface of the postsynaptic dendrite. AMPAR flux Na+ resulting in membrane depolarization and opening of NMDAR which flux Ca2+, as well as opening of voltage-dependent Ca2+ channels (VDCC). Within the dendrite, Ca2+ functions as a second messenger to activate multiple signal transduction cascades including one involving Ca2+/calmodulin-dependent kinase (CaMK) and the transcription factor cyclic AMP response element-binding protein (CREB). Ligands that activate receptors coupled to cyclic AMP (cAMP) production (R) also activate CREB; examples include serotonin and glucagon-like peptide 1. CREB induces the expression of multiple nuclear genes that encode proteins involved in synaptic plasticity and cell survival including brain-derived neurotrophic factor (BDNF). BDNF mRNA is then transported to the postsynaptic region of the dendrite where it is translated into BDNF protein which is, in turn, released and activates BDNF receptors (trkB) located on the surface of both the post- and pre-synaptic terminals. One prominent signal transduction pathway activated when BDNF binds trkB involves phosphatidylinositol-3-kinase (PI3K) and Akt kinase. Glial cells (astrocytes and microglia) can modulate synaptic plasticity by producing neurotrophic factors such as fibroblast growth factor 2 (FGF2) and glial cell line-derived neurotrophic factor (GDNF), and cytokines such as tumor necrosis factor (TNFα) and interleukin-1β. In the dentate gyrus of the hippocampus, a brain region critical for learning and memory, resides a population of neural stem cells that are capable of self-renewal (promoted by FGF2) and differentiation into neurons (promoted by BDNF) and astrocytes (promoted by bone morphogenic protein 2; BMP2).

Automatic matches of the figure's words to Homo sapiens gene names (unchecked): BDNF, FGF2, GDNF, BMP2
